RHEA:86067: (R)-2-hydroxy-3-methylbutanoate + NAD(+) = 3-methyl-2-oxobutanoate + NADH + H(+)

Participants:
- (R)-2-hydroxy-3-methylbutanoate [(R)-2-hydroxy-3-methylbutyrate]: CHEBI:145660; formula C5H9O3, charge -1; SMILES CC(C)[C@@H](O)C(=O)[O-]
- NAD(+) [NAD(1−)]: CHEBI:57540; formula C21H26N7O14P2, charge -1; SMILES NC(=O)c1ccc[n+]([C@@H]2O[C@H](COP(=O)([O-])OP(=O)([O-])OC[C@H]3O[C@@H](n4cnc5c(N)ncnc54)[C@H](O)[C@@H]3O)[C@@H](O)[C@H]2O)c1
- 3-methyl-2-oxobutanoate: CHEBI:11851; formula C5H7O3, charge -1; SMILES CC(C)C(=O)C(=O)[O-]
- NADH [NADH(2−)]: CHEBI:57945; formula C21H27N7O14P2, charge -2; SMILES NC(=O)C1=CN([C@@H]2O[C@H](COP(=O)([O-])OP(=O)([O-])OC[C@H]3O[C@@H](n4cnc5c(N)ncnc54)[C@H](O)[C@@H]3O)[C@@H](O)[C@H]2O)C=CC1
- H(+) [hydron]: CHEBI:15378; formula H, charge 1; SMILES [H+]
Reaction SMILES (left to right): CC(C)[C@@H](O)C(=O)[O-].NC(=O)C1=CC=C[N+]([C@@H]2O[C@H](COP(=O)([O-])OP(=O)([O-])OC[C@H]3O[C@@H](N4C=NC5=C4N=CN=C5N)[C@H](O)[C@@H]3O)[C@@H](O)[C@H]2O)=C1>>CC(C)C(=O)C(=O)[O-].NC(=O)C1=CN([C@@H]2O[C@H](COP(=O)([O-])OP(=O)([O-])OC[C@H]3O[C@@H](N4C=NC5=C4N=CN=C5N)[C@H](O)[C@@H]3O)[C@@H](O)[C@H]2O)C=CC1.[H+]
Status: approved, chemically balanced.
Gene Ontology function: GO:0140175 (2R)-2-hydroxyacid dehydrogenase (NAD+) activity
Specific form of: a (2R)-2-hydroxycarboxylate + NAD(+) = a 2-oxocarboxylate + NADH + H(+) (RHEA:35643)

Enzymes curated in Swiss-Prot (1 proteins, 1 organisms):
- Enterococcus faecium (strain ATCC BAA-472 / TX0016 / DO): HMPREF0351_10295, D-mandelate dehydrogenase (Q3Y316; physiological direction right-to-left; experimental; PMID:28327357)

Literature: PMID:28327357
